Dimethylallyl diphosphate biosynthesis in Wolinella succinogenes (strain ATCC 29543 / DSM 1740 / CCUG 13145 / JCM 31913 / LMG 7466 / NCTC 11488 / FDC 602W) (Vibrio succinogenes)

Class: Isoprenoid biosynthesis

Sub-pathway: dimethylallyl diphosphate from (2E)-4-hydroxy-3-methylbutenyl diphosphate
Step 1 of 1: 4-hydroxy-3-methylbut-2-enyl diphosphate reductase, gene ispH (WS1310), UniProt Q7M8Y6, EC 1.17.7.4
  isopentenyl diphosphate + 2 oxidized [2Fe-2S]-[ferredoxin] + H2O = (2E)-4-hydroxy-3-methylbut-2-enyl diphosphate + 2 reduced [2Fe-2S]-[ferredoxin] + 2 H(+) [RHEA:24488]
  dimethylallyl diphosphate + 2 oxidized [2Fe-2S]-[ferredoxin] + H2O = (2E)-4-hydroxy-3-methylbut-2-enyl diphosphate + 2 reduced [2Fe-2S]-[ferredoxin] + 2 H(+) [RHEA:24825]
  Cofactors: [4Fe-4S] cluster
  Evidence for the pathway: by sequence model
